Organism: Homo sapiens

Regulation collected from pathway and interaction resources:
- hsa-miR-20;hsa-miR-20a targets the mRNA of [this gene product] [miRTarBase; PMID 21743293]
- hsa-miR-20b-5p targets the mRNA of [this gene product] [miRTarBase; PMID 21042576]
- hsa-miR-422a targets the mRNA of [this gene product] [miRTarBase; PMID 32061262]
- hsa-miR-665 targets the mRNA of [this gene product] [miRTarBase; PMID 32523379]

Intercellular roles and location: cell surface, ecm, ligand, plasma membrane, plasma membrane transmembrane, receptor, secreted, transmembrane, transmembrane predicted
NetPath pathways: Epidermal growth factor receptor (EGFR)

Target: CRIM1
Identifier: Q9NZV1
Protein name: Cysteine-rich motor neuron 1 protein